OVOL2
Type: protein
Organism: Homo sapiens
Identifier: Q9BRP0
Protein name: Transcription factor Ovo-like 2

Curated causal relations that act on it:
- MDM2 (E3 ubiquitin-protein ligase Mdm2) destabilizes OVOL2 by ubiquitination.
  Evidence (PMID 35896951; Homo sapiens): In breast cancer cells, MDM2 overexpression or p53 KD reduced OVOL2 protein expression, and the proteasome inhibitor MG132 blocked the MDM2 overexpression‐ or p53 KD‐mediated reduction in OVOL2 expression (Figure 6B,C). The E3 ubiquitin ligase MDM2 ubiquitinates and degrades the OVOL2 protein.